UDP-β-L-arabinose biosynthesis I (from UDP-α-D-xylose)

Organisms with evidence: Populus trichocarpa, Arabidopsis thaliana, Abies grandis, Pinus sylvestris, Triticum aestivum, Vigna radiata
Source: PlantCyc 17.0

Identifier: PWY-63
Pathway class: UDP-sugar Biosynthesis
Linked pathways: UDP-α-D-xylose -> UDP-α-D-xylose biosynthesis
Expected taxonomic range: Embryophyta
References: PMID 192218, 10517829, 15134748, 12566589, 5483919, 192219, 13821949

Summary:
General Information: L-Arabinose, the 4-epimer of D-xylose, is a monosaccharide found primarily in plants. It is mainly present in cell wall polymers such as pectic (rhamnogalacturonan I, rhamnogalacturonan II) and hemicellulosic (xylan, xyloglucan) components, as well as in the glycosyl-moieties of proteins such as arabinogalactan proteins and extensions [PMID 10517829, 10640355]. Although little is known of the incorporation of arabinose into these polymers or the contribution of the arabinosyl-substituents to the functions of the wall polymers, it has been demonstrated that arabinose-containing polymers are derived from UDP-L-arabinose, the activated sugar used by arabinosyltransferases. The formation of UDP-L-arabinose occurs via two routes: a) the de novo synthesis route (this pathway) involves the epimerisation of UDP-D-xylose by a UDP-D-xylose 4-epimerase, and b) a salvage pathway leading to the formation of UDP-L-arabinose from free arabinose (UDP-β-L-arabinose biosynthesis II (from β-L-arabinose)). Key Notes on the Enzymes: Few UDP-D-xylose 4-epimerases have been described in the literature although this enzymatic activity has been described for several plants [PMID 192218, 192219, 13821949, 5483919]. One has been purified from wheat germ extract. When the enzymatic activity of this enzyme was tested, the reversible conversion of UDP-L-arabinose (UDP-L-Ara) to UDP-D-xylose (UDP-D-Xyl) was achieved with an equilibrium constant of 1.25 [PMID 5483919]. More recently, the Arabidopsis thaliana MUR4 mutant was described which was shown to be affected in its ability to epimerize UDP-D-Xyl to UDP-L-Ara [PMID 10517829, 12566589]. Although the MUR4 protein was expressed in transgenic yeast cells and shown to possess UDP-D-xylose 4-epimerase activity, the corresponding enzyme has not yet been fully purified. Important Note: In cell wall the majority of arabinose is in a furanose, not pyranose, configuration.

Reactions in order:
1. UDP-α-D-xylose <=> UDP-β-L-arabinopyranose (EC 5.1.3.5; UDP-ARABINOSE-4-EPIMERASE-RXN)
   enzyme: UDP-D-xylose 4-epimerase [Arabidopsis thaliana], encoded by MUR4 (AT1G30620); evidence: PMID 15134748, 10517829, 12566589. Note: Arabidopsis thaliana plants defective in expression of the MUR4 gene display a 50% reduction in the monosaccharide L-arabinose in most organs and affects arabinose-containing pectic cell wall polysaccharides and arabinogalactan proteins. The defect was shown to affect the de novo synthesis of activated UDP-L-arabinose from UDP-D-xylose. The protein purified from yeast Pichia pastoris extracts displays UDP-D-xylose 4-epimerase activity. Interestingly, little difference in UDP-D-Xyl 4-epimerase activity could be detected between microsomal protein fractions of mutant mur4 and those of wild-type Arabidopsis. This result was attributed to genetic redundancy.
   enzyme: UDP-D-xylose 4-epimerase [Triticum aestivum], gene not recorded; inhibited by p-chloromercuriphenylsulfonate; evidence: PMID 5483919. Note: A UDP-D-xylose 4-epimerase was purified from wheat germ extract. The enzyme was shown to reversibly catalyse the conversion of UDP-D-xylose into UDP-L-arabinose. The Km values of this enzyme were determined to be 1.5 mM and 0.5 mM for UDP-D-xylose and UDP-L-arabinose, respectively. NAD and NADH were shown to have no effect on the reaction, while p-chloromercuriphenylsulfonate completely inhibited the reaction. This inhibition can be reversed by addition of cysteine.

Genes (1): MUR4
